Relations of Homo sapiens DUSP19 in HumanCyc, through Pathway Commons
Pathway Commons derived these pairs by rule from the database's reactions. Any PMIDs belong to those reactions, and may not test the pair.

DUSP19 catalyses a step that precedes the step catalysed by GALNT1 [PMID 7592619, 8690719]; GALNT10; GALNT11; GALNT12; GALNT13; GALNT14; GALNT15; GALNT16; GALNT17; GALNT18; GALNT2; GALNT3; GALNT4; GALNT5; GALNT6; GALNT7; GALNT8; GALNT9; GALNTL6; OGT [PMID 2137449]; SELENOO [PMID 30270044]; TPST1 [PMID 9501187]; TPST2.